MIR548F3 (Homo sapiens): relations recorded in Comparative Toxicogenomics Database

MIR548F3 is affected by aflatoxin B1 [PMID 30157460]; benzo[a]pyrene [PMID 27901495]; chromium(6+) [PMID 35101437]; pesticide [PMID 30248838].